Reaction: jasmonate:L-amino-acid ligase
KEGG reaction R11950

Equation
ATP + (-)-Jasmonic acid + L-Amino acid <=> AMP + Diphosphate + Jasmonoyl-L-amino acid

Compounds
* ATP (C00002, C10H16N5O13P3)
* Diphosphate (C00013, H4P2O7)
* AMP (C00020, C10H14N5O7P)
* L-Amino acid (C00151, C2H4NO2R)
* (-)-Jasmonic acid (C08491, C12H18O3)
* Jasmonoyl-L-amino acid (C21509, C14H20NO4R)

Substrate-product pairs
* L-Amino acid / Jasmonoyl-L-amino acid (RC00064)
* (-)-Jasmonic acid / Jasmonoyl-L-amino acid (RC00090)

Enzymes
* jasmonoyl---L-amino acid ligase (EC 6.3.2.52)

Orthologs
* jasmonic acid-amino synthetase (JAR1_4_6, K14506): Arabidopsis JAR1
